Operon: gfcA
Species: Escherichia coli K-12 MG1655
Database: RegulonDB 14.5
Location: 1049439-1049744, reverse strand
Promoter sequences: the transcription start is the capital letter

Genes in order:
1. gfcA (b0987): threonine-rich inner membrane protein GfcA

Transcription units:
- gfcA, from promoter gfcAp (sigma70), start -958 from gfcA, sequence ttcgtaacaatttccttatctttaatttgtattttgctaagatttatcttatgctcacaaGtcgtatttccagagggggat; repressed by YjjQ. Weak evidence, PMID 31964733.
